# ylbH regulon

Organism: Bacillus licheniformis DSM 13
Source: RegPrecise 3
Regulator type: RNA regulatory element
Size: 2 genes in 1 operons
Method: comparative genomics reconstruction; positions are relative to the first gene's start codon

Regulated operons:
- ylbH-coaD. Element: TAAAAAAATCCCCGC... at -280 (score 121.2). Genes: ylbH (BLi01718): Ribosomal RNA small subunit methyltransferase D (EC 2.1.1.-); coaD (BLi01719): Phosphopantetheine adenylyltransferase (EC 2.7.7.3).

Regulator family: RF00516
Regulog: ylbH - Bacillales
